MNXR199438: nucleoside ribosyltransferase

Reaction: inosine (MNXM1103335) + xanthine (MNXM174) = xanthosine (MNXM1103769) + hypoxanthine (MNXM732487)
Mass and charge balanced.
Compounds:
- inosine (MNXM1103335; chebi:17596), C10H12N4O5, charge 0, SMILES OC[C@H]1O[C@@H](N2C=NC3=C2N=CN=C3O)[C@H](O)[C@@H]1O
- xanthine (MNXM174; chebi:17712), C5H4N4O2, charge 0, SMILES O=C1NC(=O)C2=C(NC=N2)N1
- xanthosine (MNXM1103769; chebi:18107), C10H12N4O6, charge 0, SMILES O=C1NC(=O)C2=C(N1)N([C@@H]1O[C@H](CO)[C@@H](O)[C@H]1O)C=N2
- hypoxanthine (MNXM732487; chebi:17368), C5H4N4O, charge 0, SMILES O=C1NC=NC2=C1NC=N2
EC numbers: 2.4.2.5 (nucleoside ribosyltransferase)

The same reaction in each source database:
- MetaCyc RXN-22629: inosine + xanthine <=> xanthosine + hypoxanthine
